Organism: Homo sapiens
Source: CellTypist, cell type

Members (13):
1. ASCL1, CCL19, CDH3, COL17A1, CRIPTO, FOXG1, FOXN1, ISL1, KRT15, KRT17, PAX1, PSMB11, WFDC2

Category: Epithelial cells